D-Alanine metabolism in Acinetobacter baumannii ATCC 19606 = CIP 70.34 = JCM 6841
Subsystem of Curated model of A. baumannii ATCC 19606 (BioModels MODEL2406250008), a genome-scale metabolic model of Acinetobacter baumannii ATCC 19606 = CIP 70.34 = JCM 6841. It holds 2 reactions and 3 genes.

- L-Alanine <-> D-Alanine in the cytoplasm. Alanine racemase (EC 5.1.1.1), encoded by PROKKA_02466 or PROKKA_01006.
- 2 D-Alanine + ATP -> D-Alanyl-D-alanine + ADP + Orthophosphate in the cytoplasm. D-alanine:D-alanine ligase (ADP-forming) (EC 6.3.2.4), encoded by PROKKA_01234.

Genes: PROKKA_02466, PROKKA_01006, PROKKA_01234